Reaction: neopinone = thebaine
Not balanced or not checked.
Compounds:
- neopinone (MNXM2268; chebi:59950), C18H20NO3, charge 1, SMILES COC1=CC=C2C[C@@H]3C4=CCC(=O)[C@@H]5OC1=C2[C@]45CC[NH+]3C
- thebaine (MNXM2564; chebi:59953), C19H22NO3, charge 1, SMILES COC1=CC=C2C[C@@H]3C4=CC=C(OC)[C@@H]5OC1=C2[C@]45CC[NH+]3C

The same reaction in each source database:
- ModelSEED: Neopinone = Thebaine

Names: thebaine,2-oxoglutarate:oxygen oxidoreductase (6-O-demethylating); R05126; T6ODM; thebaine 6-O-demethylase
EC numbers: 1.14.11.31 (thebaine 6-O-demethylase)
Source identifiers: ModelSEED rxn03475
MetaNetX MNXR134513
